Organism: Cytophaga hutchinsonii (strain ATCC 33406 / DSM 1761 / CIP 103989 / NBRC 15051 / NCIMB 9469 / D465)

Sub-pathway: lipid IV(A) from (3R)-3-hydroxytetradecanoyl-[acyl-carrier-protein] and UDP-N-acetyl-alpha-D-glucosamine
Step 6 of 6: Tetraacyldisaccharide 4'-kinase, gene lpxK (CHU_1804), UniProt Q11U43, EC 2.7.1.130
  a lipid A disaccharide + ATP = a lipid IVA + ADP + H(+) [RHEA:67840]
  Function: Transfers the gamma-phosphate of ATP to the 4'-position of a tetraacyldisaccharide 1-phosphate intermediate (termed DS-1-P) to form tetraacyldisaccharide 1,4'-bis-phosphate (lipid IVA).
  Evidence for the pathway: by sequence model

Pathway: lipid IV(A) biosynthesis (glycolipid biosynthesis) in Cytophaga hutchinsonii (strain ATCC 33406 / DSM 1761 / CIP 103989 / NBRC 15051 / NCIMB 9469 / D465).
